The Putative Selenoprotein P Hydrogen Selenide Uptake Protein (SelP) Family (TC 9.B.88)

Transporter Classification Database family. Class 9: Incompletely Characterized Transport Systems; subclass 9.B: Putative transport proteins.

The distribution of selenium in mammals has been shown to be mediated primarily by selenoprotein P, homologous to vascular endothelial growth factor, VEGF-C4 (in residues 215-375). Even in the absence of selenoprotein P, selenium is distributed from the liver into all organs and tissues when supplemented in the diet. The form of selenium that is actively taken up by mammalian cells at trace concentrations is probably the reduced form of selenide, HSe-. SelP induces the opening of the mitochondrial permeability transition pore (PTP) and decreased the transmembrane potential (Fang et al. 2004)

A reduced form of selenium, presumably selenide, was actively transported into keratinocytes and displayed saturation kinetics with an apparent Km of 279 nM (Ganyc and Self, 2007). ATPase inhibitors blocked the uptake of selenide, as did the competing anions molybdate and chromate, but not sulfate. Thus, the form of selenium that is distributed in tissues is hydrogen selenide, despite its sensitivity to oxygen and reactivity to thiols. SelP has a histidine-rich domain that is similar to those in many proteins, from mammals to bacteria. The protein has 2-4 putative TMSs and a possible repeat sequence of about 150 residues.

Selenoprotein P (SelP or SePP) is central for selenium transport and distribution (Renko et al., 2008). Targeted inactivation of the Sepp gene in mice leads to reduced selenium content in plasma, kidney, testis and brain. Accordingly, activities of selenoenzymes are reduced in Sepp(-/-) organs. Male Sepp(-/-) mice are infertile. Unlike selenium deficiency, Sepp deficiency leads to neurological impairment with ataxia and seizures. Hepatocyte-specific inactivation of selenoprotein biosynthesis reduces plasma and kidney selenium levels similarly to Sepp(-/-) mice, but does not result in neurological impairment, suggesting a physiological role of locally expressed SePP in the brain. Secreted human SePP expressed in mice was immunologically detectable in serum from SEPP1-transgenic mice. Selenium content and selenoenzyme activities in serum, kidney, testis and brain of Sepp(-/-;SEPP1) (SEPP1-transgenic Sepp(-/-)) mice were increased compared with Sepp(-/-) controls. When a selenium-adequate diet (0.16-0.2 mg/kg of body weight) was fed to the mice, liver-specific expression of SEPP1 rescued the neurological defects of Sepp(-/-) mice and rendered Sepp(-/-) males fertile. When fed on a low-selenium diet (0.06 mg/kg of body weight), Sepp(-/-;SEPP1) mice survived 4 weeks longer than Sepp(-/-) mice, but ultimately developed the neurodegenerative phenotype. These results indicate that plasma SePP derived from hepatocytes is the main transport form of selenium supporting the kidney, testis and brain. Nevertheless, local Sepp expression is required to maintain selenium content in selenium-privileged tissues such as the brain and testis during dietary selenium restriction (Renko et al., 2008). SelP has a signal sequence for secretion followed by two hydrophobic regions that could be transmembrane. It is found in most animals and possibly in other eukaryotes. It may be homologous to parts of vascular endothelial growth factor (VEGF) C preprotein of mammals (P49767 for the human protein).